iAM_Pc455: Valine, leucine and isoleucine degradation
Organism: Plasmodium cynomolgi strain B
2 reactions and 2 genes.
The model file names no subsystems; reactions are grouped by the subsystem or pathway that their identifiers have in BiGG, VMH, KEGG or MetaCyc, so a group may be only a fragment of its pathway.

1. 3-hydroxyacyl-CoA dehydratase (3-hydroxyisobutyryl-CoA) (mitochondria), EC 4.2.1.17
   2-Methylprop-2-enoyl-CoA + H2O -> (S)-3-Hydroxyisobutyryl-CoA  (cytosol)
   Genes: PCYB_061150 or PCYB_133320
   Rhea 31178, 31177; KEGG R04224; MetaNetX MNXR138263

2. 2 Methylprop 2 enoyl CoA  2 Methylbut 2 enoyl CoA, EC 4.2.1.17
   Trans-2-Methylbut-2-enoyl-CoA + H2O -> (S)-3-Hydroxy-2-methylbutyryl-CoA  (cytosol)
   Genes: PCYB_133320 or PCYB_061150
   Rhea 31120, 31122; KEGG R04204; MetaNetX MNXR97894